(1->4)-alpha-D-glucan 1-alpha-D-glucosylmutase
KEGG ortholog K06044
Symbol: treY, glgY
EC: 5.4.99.15

Reactions catalysed
Maltodextrin <=> 1-alpha-D-[(1->4)-alpha-D-Glucosyl](n-1)-alpha-D-glucopyranoside (R01824)
Starch <=> alpha,alpha-Trehalose (R09995)

Pathways
Starch and sucrose metabolism (map00500)
Metabolic pathways (map01100)
Biosynthesis of secondary metabolites (map01110)

Modules
Trehalose biosynthesis, D-glucose-1P => trehalose (M00565)

Functional classification
Enzymes > 5. Isomerases > 5.4  Intramolecular transferases > 5.4.99  Transferring other groups > 5.4.99.15  (1->4)-alpha-D-glucan 1-alpha-D-glucosylmutase

Genes in model organisms
Mycobacterium tuberculosis H37Rv: treY
Pseudomonas aeruginosa PAO1: PA2162

Cross-references
COG: COG3280
GO: 0047470
CAZy: GH13

References
Chandra G et al. Unexpected and widespread connections between bacterial glycogen and trehalose metabolism. Microbiology 157:1565-72 (2011) doi:10.1099/mic.0.044263-0
Nakada T et al. Purification and properties of a novel enzyme, maltooligosyl trehalose synthase, from Arthrobacter sp. Q36. Biosci Biotechnol Biochem 59:2210-4 (1995) PMID:8611744
